Curated chemical-gene interactions, Comparative Toxicogenomics Database (part 7 of 7)
Organism: Mus musculus

- the compound results in increased DNA methylation on cytosine, in Spermatocytes, Cell Line (PMID 30196065)
- the compound results in decreased embryo implantation, in Uterus (PMID 30061528)
- [bisphenol A results in increased estradiol secretion] which results in increased abundance of the compound, in Serum (PMID 31132128)
- [bisphenol S results in increased estradiol secretion] which results in increased abundance of the compound, in Serum (PMID 31132128)
- [Iodoacetic Acid results in decreased estradiol secretion] which results in decreased secretion of the compound, in Ovarian Follicle (PMID 31693920)
- [[monoethyl phthalate co-treated with mono-(2-ethylhexyl)phthalate co-treated with mono-isobutyl phthalate co-treated with monoisononylphthalate co-treated with mono-benzyl phthalate] results in increased estradiol secretion] which results in increased secretion of the compound, in Ovarian Follicle (PMID 31884101)
- [perfluorooctanoic acid results in decreased estradiol secretion] which results in decreased secretion of the compound, in Ovarian Follicle (PMID 35104888)
- [[Benzo(a)pyrene co-treated with Dietary Fats] affects estrogen biosynthetic process] which results in decreased abundance of the compound, in Serum (PMID 31730885)
- [[Cadmium Chloride results in increased abundance of Cadmium] which affects estrogen biosynthetic process] which results in increased secretion of the compound, in Serum (PMID 31793751)
- [gamma-Aminobutyric Acid affects estrogen biosynthetic process] which results in decreased abundance of the compound, in Serum (PMID 32048404)
- [Acrylamide affects estrogen metabolic process] which results in decreased abundance of the compound, in Serum (PMID 34906654)
- [Alginic Acid affects estrogen metabolic process] which results in decreased abundance of the compound, in Serum (PMID 35066102)
- [Arsenic Trioxide affects estrogen metabolic process] which results in decreased abundance of the compound, in Brain (PMID 34050381)
- [bisphenol A affects estrogen metabolic process] which results in decreased abundance of the compound, in Serum (PMID 32407858)
- [bisphenol A affects estrogen metabolic process] which results in decreased abundance of the compound, in Placenta (PMID 32071231)
- [bisphenol A affects estrogen metabolic process] which results in increased abundance of the compound, in Testis (PMID 33802611)
- [Cadmium affects estrogen metabolic process] which results in increased abundance of the compound, in Serum (PMID 35236366)
- [Chlorpyrifos affects estrogen metabolic process] which results in decreased abundance of the compound, in Serum (PMID 32440878)
- [Chlorpyrifos affects estrogen metabolic process] which results in increased abundance of the compound, in Serum (PMID 36769379)
- [Cyclophosphamide affects estrogen metabolic process] which results in decreased abundance of the compound, in Serum (PMID 39952379)
- [cypermethrin affects estrogen metabolic process] which results in decreased abundance of the compound, in Serum (PMID 35031408)
- [cypermethrin affects estrogen metabolic process] which results in increased abundance of the compound, in Serum (PMID 36116546)
- [[Diethylhexyl Phthalate co-treated with Dibutyl Phthalate co-treated with butylbenzyl phthalate co-treated with 4-nonylphenol co-treated with 4-tert-octylphenol] affects estrogen metabolic process] which results in decreased abundance of the compound, in Testis (PMID 28611354)
- [[Diethylhexyl Phthalate co-treated with diethyl phthalate co-treated with Dibutyl Phthalate co-treated with butylbenzyl phthalate co-treated with diisononyl phthalate co-treated with diisobutyl phthalate] affects estrogen metabolic process] which results in decreased abundance of the compound, in Serum (PMID 34597818)
- [Equol affects estrogen metabolic process] which results in decreased abundance of the compound, in Ovarian Follicle (PMID 26876617)
- [Ibuprofen affects estrogen metabolic process] which results in decreased abundance of the compound, in Serum (PMID 37453669)
- [imidacloprid affects estrogen metabolic process] which results in decreased abundance of the compound, in Serum (PMID 31780179)
- KISS1 protein inhibits the reaction [[bisphenol A affects estrogen metabolic process] which results in decreased abundance of the compound], in Serum (PMID 32407858)
- Letrozole inhibits the reaction [[Cadmium affects estrogen metabolic process] which results in increased abundance of the compound], in Serum (PMID 35236366)
- [Methylcholanthrene affects estrogen metabolic process] which results in decreased abundance of the compound, in Testis (PMID 35487396)
- [[Streptozocin co-treated with Dextran Sulfate] affects estrogen metabolic process] which results in decreased abundance of the compound, in Serum (PMID 34964214)
- [tris(2,3-dibromopropyl)isocyanurate affects estrogen metabolic process] which results in increased abundance of the compound, in Astrocytes, Cells, Cultured (PMID 37254606)
- [vinclozolin affects estrogen metabolic process] which results in decreased abundance of the compound, in Serum (PMID 36642194)
- 1,2-bis(2-aminophenoxy)ethane N,N,N',N'-tetraacetic acid acetoxymethyl ester inhibits the reaction [[cypermethrin results in increased estrogen secretion] which results in increased secretion of the compound], in Ovary (PMID 35931855)
- [Alginic Acid affects estrogen secretion] which results in decreased secretion of the compound, in Granulosa Cells, Cells, Cultured (PMID 35066102)
- [cypermethrin results in increased estrogen secretion] which results in increased secretion of the compound, in Serum (PMID 35931855)
- [cypermethrin results in increased estrogen secretion] which results in increased secretion of the compound, in Ovary (PMID 35931855)
- Egtazic Acid inhibits the reaction [[cypermethrin results in increased estrogen secretion] which results in increased secretion of the compound], in Ovary (PMID 35931855)
- Nimodipine inhibits the reaction [[cypermethrin results in increased estrogen secretion] which results in increased secretion of the compound], in Ovary (PMID 35931855)
- [[perfluorooctane sulfonic acid co-treated with perfluorooctanoic acid co-treated with perfluorohexanesulfonic acid co-treated with perfluorodecanoic acid co-treated with perfluoro-n-heptanoic acid co-treated with perfluoroundecanoic acid co-treated with perfluoro-n-nonanoic acid] affects estrogen secretion] which results in decreased secretion of the compound, in Granulosa Cells, Cells, Cultured, Extracellular Fluid (PMID 39933620)
- the compound promotes the reaction [bisphenol A results in increased fat cell differentiation], in Embryo, Mammalian, Fibroblasts, Cells, Cultured (PMID 37105096)
- the compound results in increased focal adhesion assembly, in Breast, Cell Line, Tumor (PMID 25096985)
- SHC1 protein affects the reaction [the compound results in increased focal adhesion assembly], in Breast, Cell Line, Tumor (PMID 25096985)
- the compound inhibits the reaction [triptolide affects generation of ovulation cycle rhythm], in Vagina (PMID 38735593)
- the compound inhibits the reaction [Arsenic Trioxide promotes the reaction [Estrogens deficiency results in decreased glucose homeostasis]], in Plasma (PMID 25859628)
- the compound inhibits the reaction [Estrogens deficiency results in decreased glucose homeostasis], in Plasma (PMID 25859628)
- the compound results in decreased glucose homeostasis, in Plasma (PMID 25859628)
- the compound inhibits the reaction [manganese chloride affects glutathione metabolic process], in Brain (PMID 29183790)
- the compound inhibits the reaction [[manganese chloride affects glutathione metabolic process] which results in decreased abundance of Glutathione], in Brain (PMID 29183790)
- the compound inhibits the reaction [triptolide results in decreased glutathione peroxidase activity], in Ovary (PMID 38735593)
- the compound results in decreased glycolytic process, in 3T3-L1 Cells, Mitochondria (PMID 28849599)
- the compound results in increased glycolytic process, in Mammary Glands, Animal, Epithelial Cells, Organoids (PMID 37657410)
- the compound results in increased histamine secretion, in Bone Marrow, Mast Cells (PMID 23782309)
- Fulvestrant inhibits the reaction [the compound results in increased histamine secretion], in Bone Marrow, Mast Cells (PMID 23782309)
- [mono-(2-ethylhexyl)phthalate affects hormone secretion] which results in decreased secretion of the compound, in Follicular Fluid (PMID 25810477)
- the compound results in decreased hydrogen peroxide biosynthetic process, in Bone Marrow, Cells, Cultured (PMID 24872432)
- [the compound co-treated with Toluene 2,4-Diisocyanate] results in increased inflammatory response, in Lung (PMID 30445053)
- [the compound results in increased activity of ESR1 protein] which affects inter-male aggressive behavior (PMID 14960012)
- the compound results in increased lamellipodium assembly, in Mammary Glands, Animal, Breast, Cell Line, Tumor (PMID 37414130)
- the compound inhibits the reaction [[Galactose co-treated with Aluminum Chloride] results in increased leukocyte migration involved in inflammatory response], in Liver (PMID 35537655)
- the compound inhibits the reaction [[Galactose co-treated with Aluminum Chloride] results in increased leukocyte migration involved in inflammatory response], in Intestine, Small (PMID 35537655)
- the compound inhibits the reaction [[[Galactose co-treated with Aluminum Chloride] affects lipid catabolic process] which results in increased abundance of Malondialdehyde], in Serum (PMID 35537655)
- the compound inhibits the reaction [[[Galactose co-treated with Aluminum Chloride] affects lipid catabolic process] which results in increased abundance of Malondialdehyde], in Brain (PMID 35537655)
- the compound inhibits the reaction [[[Galactose co-treated with Aluminum Chloride] affects lipid catabolic process] which results in increased abundance of Malondialdehyde], in Liver (PMID 35537655)
- the compound inhibits the reaction [manganese chloride results in increased lipid oxidation], in Brain (PMID 29183790)
- the compound inhibits the reaction [[manganese chloride results in increased lipid oxidation] which results in increased abundance of Malondialdehyde], in Brain (PMID 29183790)
- the compound results in increased luteinizing hormone secretion, in Serum (PMID 29939337)
- p-271 peptide inhibits the reaction [the compound results in increased luteinizing hormone secretion], in Serum (PMID 29939337)
- perfluorooctane sulfonic acid inhibits the reaction [the compound results in increased luteinizing hormone secretion], in Serum (PMID 29939337)
- the compound affects mammary gland duct morphogenesis, in Mammary Glands, Animal (PMID 30315872)
- the compound affects memory (PMID 11074057)
- the compound inhibits the reaction [ESR1 gene mutant form results in decreased memory] (PMID 11074057)
- [[Benzo(a)pyrene co-treated with 4-(N-methyl-N-nitrosamino)-1-(3-pyridyl)-1-butanone] affects metabolic process] which affects the abundance of the compound, in Feces (PMID 33939976)
- 11-fluoro-7-(14,14,15,15-pentafluoro-6-methyl-10-thia-6-azapentadecyl)estra-1,3-5(10)-triene-3,17-diol inhibits the reaction [the compound affects myotube differentiation], in Muscle Cells, Cell Line (PMID 36822333)
- the compound affects myotube differentiation, in Muscle Cells, Cell Line (PMID 36822333)
- the compound results in decreased myotube differentiation, in Myoblasts, Cell Line, Transformed (PMID 29680376)
- [RTKI cpd co-treated with the compound] results in increased negative regulation of cell population proliferation, in Spermatocytes, Cell Line (PMID 30196065)
- [U 0126 co-treated with the compound] results in increased negative regulation of cell population proliferation, in Spermatocytes, Cell Line (PMID 30196065)
- [Doxorubicin results in increased negative regulation of estradiol secretion] which results in decreased secretion of the compound, in Ovarian Follicle (PMID 28329872)
- the compound inhibits the reaction [manganese chloride results in increased negative regulation of locomotion involved in locomotory behavior] (PMID 29183790)
- the compound inhibits the reaction [Acetaminophen results in increased neutrophil extravasation], in Liver (PMID 20933533)
- the compound inhibits the reaction [[lipopolysaccharide, Escherichia coli O111 B4 results in increased nitric oxide biosynthetic process] which results in increased secretion of Nitric Oxide], in RAW 264.7 Cells (PMID 31416231)
- Tamoxifen inhibits the reaction [the compound inhibits the reaction [[lipopolysaccharide, Escherichia coli O111 B4 results in increased nitric oxide biosynthetic process] which results in increased secretion of Nitric Oxide]], in RAW 264.7 Cells (PMID 31416231)
- the compound results in increased positive regulation of acute inflammatory response to antigenic stimulus, in Ear, Skin (PMID 30017638)
- the compound results in increased positive regulation of alkaline phosphatase activity, in Osteoblasts, Cells, Cultured (PMID 31225646)
- the compound results in decreased positive regulation of apoptotic process, in Insulin-Secreting Cells (PMID 27623287)
- the compound inhibits the reaction [Hydrogen Peroxide results in increased positive regulation of cell death], in Myoblasts, Cell Line (PMID 21215799)
- the compound inhibits the reaction [Lipopolysaccharides results in increased positive regulation of cell death], in Bone Marrow, Dendritic Cells, Cells, Cultured (PMID 28811679)
- the compound inhibits the reaction [Paraquat results in increased positive regulation of cell death], in Myoblasts, Cell Line (PMID 21215799)
- the compound results in increased positive regulation of cell death, in Spermatogonia, Spermatocytes, Spermatids, Cells, Cultured (PMID 15545282)
- FAS gene mutant form inhibits the reaction [the compound results in increased positive regulation of cell death], in Spermatogonia, Spermatocytes, Spermatids, Cells, Cultured (PMID 15545282)
- ESR1 protein promotes the reaction [the compound results in increased positive regulation of cell population proliferation], in Uterus, Epithelial Cells (PMID 25210133)
- ESR1 protein promotes the reaction [Progesterone inhibits the reaction [the compound results in increased positive regulation of cell population proliferation]], in Uterus, Epithelial Cells (PMID 25210133)
- the compound results in decreased positive regulation of cell population proliferation, in Bone Marrow, Dendritic Cells, Cells, Cultured (PMID 28811679)
- the compound results in increased positive regulation of cell population proliferation, in Uterus, Epithelial Cells (PMID 25210133)
- Progesterone inhibits the reaction [the compound results in increased positive regulation of cell population proliferation], in Uterus, Epithelial Cells (PMID 25210133)
- the compound promotes the reaction [Toluene 2,4-Diisocyanate results in increased positive regulation of cellular extravasation], in Ear, Skin, Leukocytes (PMID 30017638)
- the compound promotes the reaction [CSF2 protein results in increased positive regulation of dendritic cell differentiation], in Bone Marrow, Dendritic Cells, Cells, Cultured (PMID 28811679)
- the compound results in increased positive regulation of epithelial cell proliferation, in Mammary Glands, Animal, Epithelium (PMID 31939680)
- [diisononyl phthalate results in increased positive regulation of estradiol secretion] which results in increased abundance of the compound, in Serum (PMID 34453847)
- the compound results in increased positive regulation of glutathione peroxidase activity, in Myoblasts, Cell Line (PMID 21215799)
- Fulvestrant inhibits the reaction [the compound results in increased positive regulation of glutathione peroxidase activity], in Myoblasts, Cell Line (PMID 21215799)
- PIM1 promotes the reaction [[Testosterone co-treated with the compound] results in increased positive regulation of inflammatory response], in Prostate (PMID 23565217)
- [Testosterone co-treated with the compound] results in increased positive regulation of inflammatory response, in Prostate (PMID 23565217)
- Arsenic Trioxide inhibits the reaction [the compound results in increased positive regulation of insulin secretion involved in cellular response to glucose stimulus], in Islets of Langerhans, Cells, Cultured (PMID 25859628)
- the compound inhibits the reaction [Arsenic Trioxide promotes the reaction [Estrogens deficiency results in decreased positive regulation of insulin secretion involved in cellular response to glucose stimulus]], in Islets of Langerhans, Cells, Cultured (PMID 25859628)
- the compound inhibits the reaction [Estrogens deficiency results in decreased positive regulation of insulin secretion involved in cellular response to glucose stimulus], in Islets of Langerhans, Cells, Cultured (PMID 25859628)
- the compound results in increased positive regulation of insulin secretion involved in cellular response to glucose stimulus, in Islets of Langerhans, Cells, Cultured (PMID 25859628)
- the compound promotes the reaction [CpG ODN 1826 results in increased positive regulation of interleukin-12 production], in Bone Marrow, Dendritic Cells, Cells, Cultured (PMID 28811679)
- the compound results in increased positive regulation of intracellular estrogen receptor signaling pathway, in Uterus (PMID 25575267)
- the compound promotes the reaction [Lipopolysaccharides results in increased positive regulation of MHC class II biosynthetic process], in Bone Marrow, Dendritic Cells, Cells, Cultured (PMID 28811679)
- the compound results in increased positive regulation of MHC class II biosynthetic process, in Bone Marrow, Dendritic Cells, Cells, Cultured (PMID 28811679)
- [the compound results in increased susceptibility to CpG ODN 1826] which results in increased positive regulation of MHC class II biosynthetic process, in Bone Marrow, Dendritic Cells, Cells, Cultured (PMID 28811679)
- Acetylcysteine inhibits the reaction [the compound results in increased positive regulation of mitochondrial membrane potential], in Spermatogonia, Spermatocytes, Spermatids, Cells, Cultured (PMID 15545282)
- Centchroman inhibits the reaction [the compound results in increased positive regulation of mitochondrial membrane potential], in Spermatogonia, Spermatocytes, Spermatids, Cells, Cultured (PMID 15545282)
- the compound results in increased positive regulation of mitochondrial membrane potential, in Spermatogonia, Spermatocytes, Spermatids, Cells, Cultured (PMID 15545282)
- FAS gene mutant form inhibits the reaction [the compound results in increased positive regulation of mitochondrial membrane potential], in Spermatogonia, Spermatocytes, Spermatids, Cells, Cultured (PMID 15545282)
- Tamoxifen inhibits the reaction [the compound results in increased positive regulation of mitochondrial membrane potential], in Spermatogonia, Spermatocytes, Spermatids, Cells, Cultured (PMID 15545282)
- the compound results in increased positive regulation of mitotic cell cycle DNA replication, in Endometrium, Epithelium (PMID 25575267)
- the compound promotes the reaction [Toluene 2,4-Diisocyanate results in increased positive regulation of myeloid dendritic cell chemotaxis], in Ear, Skin (PMID 30017638)
- the compound inhibits the reaction [manganese chloride results in increased positive regulation of neuron death], in Substantia Nigra, Dopaminergic Neurons (PMID 29183790)
- the compound inhibits the reaction [[Lipopolysaccharides co-treated with IFNG protein] results in increased positive regulation of nitric oxide biosynthetic process], in Macrophages, Peritoneal, Cells, Cultured (PMID 29718165)
- the compound results in increased positive regulation of nitric oxide biosynthetic process, in Spermatogonia, Spermatocytes, Spermatids, Cells, Cultured (PMID 15545282)
- FAS gene mutant form inhibits the reaction [the compound results in increased positive regulation of nitric oxide biosynthetic process], in Spermatogonia, Spermatocytes, Spermatids, Cells, Cultured (PMID 15545282)
- ESR1 protein promotes the reaction [the compound results in increased positive regulation of organ growth], in Uterus (PMID 25210133)
- ESR1 protein promotes the reaction [[Progesterone co-treated with the compound] results in increased positive regulation of organ growth], in Uterus (PMID 25210133)
- the compound results in increased positive regulation of organ growth, in Uterus (PMID 25210133, 30077407, 31939680)
- Fulvestrant inhibits the reaction [the compound results in increased positive regulation of organ growth], in Uterus (PMID 30077407)
- Genistein inhibits the reaction [the compound results in increased positive regulation of organ growth], in Uterus (PMID 32186404)
- Polyphenols inhibits the reaction [the compound results in increased positive regulation of organ growth], in Uterus (PMID 30077407)
- [Progesterone co-treated with the compound] results in increased positive regulation of organ growth, in Uterus (PMID 25210133)
- the compound results in decreased positive regulation of smoothened signaling pathway, in Fibroblasts, Cell Line (PMID 20434536)
- the compound results in increased positive regulation of superoxide anion generation, in Spermatogonia, Spermatocytes, Spermatids, Cells, Cultured (PMID 15545282)
- FAS gene mutant form inhibits the reaction [the compound results in increased positive regulation of superoxide anion generation], in Spermatogonia, Spermatocytes, Spermatids, Cells, Cultured (PMID 15545282)
- [4-(6-bromo-1,3-benzodioxol-5-yl)-3a,4,5,9b-3H-cyclopenta(c)quinoline co-treated with the compound] results in increased progesterone secretion, in Leydig Cells, Cell Line (PMID 31126612)
- the compound results in increased progesterone secretion, in Leydig Cells, Cell Line (PMID 31126612)
- [Fulvestrant co-treated with the compound] results in increased progesterone secretion, in Leydig Cells, Cell Line (PMID 31126612)
- the compound affects protein import into nucleus, in Mammary Glands, Animal, Breast, Cell Line, Tumor (PMID 37414130)
- [the compound affects protein import into nucleus] which results in increased import of GPER1 protein, in Mammary Glands, Animal, Breast, Cell Line, Tumor (PMID 37414130)
- the compound inhibits the reaction [Dimethoate results in increased reactive oxygen species metabolic process], in Brain, Astrocytes, Cells, Cultured (PMID 23943137)
- the compound inhibits the reaction [[triptolide results in increased reactive oxygen species metabolic process] which results in increased abundance of Reactive Oxygen Species], in Ovary (PMID 38735593)
- the compound affects regulation of cell population proliferation, in Spermatocytes, Cell Line (PMID 30196065)
- the compound inhibits the reaction [Arsenic Trioxide deficiency affects regulation of glycogen metabolic process], in Liver (PMID 25859628)
- the compound inhibits the reaction [Estrogens deficiency affects regulation of glycogen metabolic process], in Liver (PMID 25859628)
- bisphenol A promotes the reaction [the compound affects regulation of neuronal signal transduction], in Embryo, Mammalian, Nose, Neurons, Cells, Cultured (PMID 26934298)
- the compound affects regulation of neuronal signal transduction, in Embryo, Mammalian, Nose, Neurons, Cells, Cultured (PMID 26934298)
- [Fulvestrant co-treated with 4-(6-bromo-1,3-benzodioxol-5-yl)-3a,4,5,9b-3H-cyclopenta(c)quinoline] inhibits the reaction [the compound affects regulation of neuronal signal transduction], in Embryo, Mammalian, Nose, Neurons, Cells, Cultured (PMID 26934298)
- CDKN1A inhibits the reaction [[Testosterone co-treated with the compound] results in increased regulation of organ growth], in Prostate (PMID 20932324)
- [Testosterone co-treated with the compound] results in increased regulation of organ growth, in Prostate (PMID 20932324)
- [Testosterone co-treated with the compound] affects regulation of renal system process, in Urinary Tract (PMID 26865671)
- Tetrachlorodibenzodioxin promotes the reaction [[Testosterone co-treated with the compound] affects regulation of renal system process], in Urinary Tract (PMID 26865671)
- the compound results in increased regulation of toll-like receptor 4 signaling pathway, in Bone Marrow, Dendritic Cells, Cells, Cultured (PMID 28811679)
- the compound results in increased regulation of toll-like receptor 9 signaling pathway, in Bone Marrow, Dendritic Cells, Cells, Cultured (PMID 28811679)
- [Iodoacetic Acid affects steroid hormone secretion] which results in decreased secretion of the compound, in Ovarian Follicle (PMID 31693920)
- [[monoethyl phthalate co-treated with mono-(2-ethylhexyl)phthalate co-treated with mono-isobutyl phthalate co-treated with monoisononylphthalate co-treated with mono-benzyl phthalate] affects steroid hormone secretion] which results in increased secretion of the compound, in Ovarian Follicle (PMID 31884101)
- [isoliquiritigenin affects steroid metabolic process] which results in decreased abundance of the compound, in Ovarian Follicle (PMID 27773742)
- the compound results in increased stress fiber assembly, in Breast, Cell Line, Tumor (PMID 25096985)
- the compound results in increased stress fiber assembly, in Mammary Glands, Animal, Breast, Cell Line, Tumor (PMID 37414130)
- SHC1 protein affects the reaction [the compound results in increased stress fiber assembly], in Breast, Cell Line, Tumor (PMID 25096985)
- the compound inhibits the reaction [triptolide results in decreased superoxide dismutase activity], in Ovary (PMID 38735593)
- the compound affects triglyceride metabolic process, in Serum (PMID 39298647)
- [the compound affects triglyceride metabolic process] which results in increased abundance of Triglycerides, in Serum (PMID 39298647)
- ESR1 protein promotes the reaction [the compound results in increased uterine epithelium development], in Uterus, Epithelial Cells (PMID 25210133)
- the compound results in increased uterine epithelium development, in Endometrium, Epithelium (PMID 25575267)
- the compound results in increased uterine epithelium development, in Uterus, Epithelial Cells (PMID 25210133)
- the compound results in increased uterus development, in Uterus (PMID 28248286)
- fluorene-9-bisphenol inhibits the reaction [the compound results in increased uterus development], in Uterus (PMID 28248286)
- the compound results in increased voltage-gated sodium channel activity, in Ganglia, Spinal (PMID 31312012)

Compound: Estradiol (MeSH D004958)
